MNXR134184: Mn(II):hydrogen-peroxide oxidoreductase

Reaction: H2O2 (MNXM732620) = 2 H2O (WATER)
Not balanced or not checked.
Compounds:
- H2O2 (MNXM732620; chebi:16240), H2O2, charge 0, SMILES [H]OO[H]
- H2O (WATER; mnx:WATER), H2O, charge 0, SMILES [H]O[H]
EC numbers: 1.11.1.13 (manganese peroxidase)

The same reaction in each source database:
- ModelSEED rxn00008 (Mn(II):hydrogen-peroxide oxidoreductase; Mn-dependent (NADH-oxidizing) peroxidase; R00011; manganese peroxidase; peroxidase-M2): 2 H2O = H2O2 + 2 H+
